Automatic matches of the figure's words to Homo sapiens gene names (unchecked): LRRK2, VPS35, RAB10, ATP13A2
Automatic matches of the figure's words to Mus musculus gene names (unchecked): Lrrk2, Vps35, Rab10, Atp13a2

Caption: Maintenance of lysosomes by PD gene products and its relevance to PD. Lysosomal homeostasis is regulated by several PD genes such as ATP13A2, LRRK2, GBA, and VPS35. Deficiency in ATP13A2, a P5-type ATPase localized to the lysosomal membranes, is expected to affect lysosomal functions via dysregulated transport of several divalent metal cations and polyamines. LRRK2 functions in the maintenance of stressed lysosomes by facilitating the exocytic release of lysosomal contents together with its substrate Rab10 under lysosomal overload stress. LRRK2 may also negatively regulate the activity of lysosomal hydrolase glucocerebrosidase (GCase). Decreased activity of GCase causes the accumulation of its substrate glucosylceramide (GlcCer), which stabilizes toxic α-synuclein species. Accumulation of α-synuclein has been shown to block ER-to-Golgi trafficking of GCase, causing a further decrease in lysosomal GCase. The retromer component VPS35 mediates the retrieval of a CMA receptor LAMP2A on endolysosomal membranes, and mutation in VPS35 leads to the enhanced degradation of LAMP2A at the lysosomes, causing CMA defects and α-synuclein accumulation. VPS35 mutation also causes the enhancement of LRRK2 kinase activity, which may then affect the lysosomal maintenance and GCase activity.
Paper: Targeting of Lysosomal Pathway Genes for Parkinson's Disease Modification: Insights From Cellular and Animal Models. Tetsuro Abe, et al. Front Neurol. 2021;12:681369. PMC8236816, F2
Pathway figure: Targeting of Lysosomal Pathway Genes for Parkinson's Disease Modification: Insights From Cellular and Animal Models
